superpathway of acylsucrose biosynthesis (wild tomato)

Organisms with evidence: Solanum lycopersicum, Solanum pennellii
Source: MetaCyc
The source copy stores no step order; order and directions below are inferred from shared metabolites.

Steps:
1. sucrose + isovaleryl-CoA => 4-(3-methylbutanoyl)sucrose + coenzyme A (EC 2.3.1.-; RXN18C3-25)
   enzyme: sucrose 4-O-isovaleryltransferase, gene not recorded (protein sucrose 4-O-acyltransferase)
   enzyme: sucrose 4-isovaleroyltransferase [Solanum lycopersicum], encoded by ASAT1
   enzyme: sucrose 4-isovaleroyltransferase [Solanum pennellii], encoded by ASAT1
2. 4-(3-methylbutanoyl)sucrose + 2-methylbutanoyl-CoA => 3-(2-methylbutanoyl)-4-(3-methylbutanoyl)sucrose + coenzyme A (EC 2.3.1.-; RXN18C3-31)
   enzyme: sucrose 4-isovalerate-3-O-2-methyl-butyryltransferase, gene not recorded (protein sucrose 4-isovalerate-3-O-acyltransferase)
   enzyme: sucrose-4-isovalerate-3-(2-methylbutanoyl)transferase [Solanum lycopersicum], encoded by ASAT2
   enzyme: sucrose-4-isovalerate-3-(2-methylbutanoyl)transferase [Solanum pennellii], encoded by ASAT2
3. 3-(2-methylbutanoyl)-4-(3-methylbutanoyl)sucrose + lauroyl-CoA => 3'-dodecanoyl-3-(2-methylbutanoyl)-4-(3-methylbutanoyl)sucrose + coenzyme A (EC 2.3.1.-; RXN18C3-44)
   enzyme: sucrose 3-(2-methyl)butyryl-4-isovaleroyl-3'-lauroyltransferase, encoded by ASAT3-F (A0A0B5J056), ASAT3-F (A0A0B5J4M4); inhibited by lauroyl-CoA
4. 3'-dodecanoyl-3-(2-methylbutanoyl)-4-(3-methylbutanoyl)sucrose + acetyl-CoA => 2-acetyl-3'-dodecanoyl-3-(2-methylbutanoyl)-4-(3-methylbutanoyl)sucrose + coenzyme A (EC 2.3.1.-; RXN18C3-45)
   enzyme: sucrose 3-(2-methyl)butyryl-4-isovaleroyl-3'-lauroyl-2-acetyltransferase, encoded by ASAT4 (K4HRC8), ASAT4 (K4HRU2), ASAT4 (K4HUP3)
5. 3-(2-methylbutanoyl)-4-(3-methylbutanoyl)sucrose + isovaleryl-CoA => 3-(2-methylbutanoyl)-3',4-di(3-methylbutanoyl)sucrose + coenzyme A (EC 2.3.1.-; RXN18C3-34)
   enzyme: sucrose 3-(2-methyl)butyryl-4-isovaleroyl-3'-isovaleroyltransferase [Solanum lycopersicum], encoded by ASAT3 (Solyc11g067270.1)
   enzyme: sucrose 3-(2-methyl)butyryl-4-isovaleroyl-3'-isovaleroyltransferase, encoded by ASAT3-P (A0A0B5J4N5), ASAT3-F (A0A0B5J4M4), ASAT3-P (A0A0B5JC22), ASAT3-F (A0A0B5J050)
   enzyme: sucrose 3-(2-methyl)butyryl-4-isovaleroyl-3'-isovaleroyltransferase, encoded by ASAT3-F (A0A0B5J056); inhibited by isovaleryl-CoA
   follows step 2
6. 3-(2-methylbutanoyl)-3',4-di(3-methylbutanoyl)sucrose + isovaleryl-CoA => 3-(2-methylbutanoyl)-1',3',4-tri(isovaleryl)sucrose + coenzyme A (EC 2.3.1.-; RXN18C3-46)
   enzyme: sucrose 3-(2-methyl)butyryl-4-isovaleroyl-3'-isovaleroyl-6'-isovaleroyltransferase, encoded by ASAT3-P (A0A0B5JC22), ASAT3-P (A0A0B5J4N5)
7. 4-(3-methylbutanoyl)sucrose + isovaleryl-CoA => 2,4-di(3-methylbutanoyl)sucrose + coenzyme A (EC 2.3.1.-; RXN18C3-42)
   enzyme: sucrose 4-isovaleroyl-2-isovaleroyltransferase, encoded by ASAT3-P (A0A0B5JFG0), ASAT3-P (A0A0B5JC22), ASAT3-P (A0A0B5J4M7), ASAT3-P (A0A0B5J4N5)
   enzyme: sucrose 4-isovaleroyl-2-O-isovaleroyltransferase [Solanum pennellii], encoded by ASAT3 (A0A0B5J045)
   follows step 1
8. 4-(3-methylbutanoyl)sucrose + isobutanoyl-CoA => 2-isobutanoyl-4-(3-methylbutanoyl)sucrose + coenzyme A (EC 2.3.1.-; RXN18C3-43)
   enzyme: sucrose 4-isovaleroyl-2-O-isobutyryltransferase [Solanum pennellii], encoded by ASAT3 (A0A0B5J045)
   follows step 1

Genes (6): ASAT1, ASAT2, ASAT3-F, ASAT4, ASAT3, ASAT3-P

Identifier: PWY18C3-17
Pathway class: Acylsugar biosynthesis
Sub-pathways: acylsucrose biosynthesis (Solanum habrochaites); acylsucrose biosynthesis (Solanum pennellii)
Linked pathways: 2-isobutanoyl-4-(3-methylbutanoyl)sucrose -> 2,3,4-triacylsucroses; 2,4-di(3-methylbutanoyl)sucrose -> 2,3,4-triacylsucroses; sucrose -> sucrose biosynthesis II -> sucrose biosynthesis I (from photosynthesis)
Expected taxonomic range: Solanaceae
Expected taxonomic range: Solanaceae
